Hes1 (hes family bHLH transcription factor 1)
Rattus norvegicus, PhosphoSitePlus regulatory sites

Protein type: Cell development/differentiation; Motility/polarity/chemotaxis; Transcription factor
UniProt: Q04666

Modified sites with a known effect (1):
- S263 phosphorylation: SVGPNAVsPSSGSSL | function: protein stabilization | note: decreases AMPA-evoked calcium influx; supresses GluR1 expression at the synaptic membrane | PMID 22302822
